L-alanine degradation III
Organism: Saccharomyces cerevisiae S288C
Type: Gene Ontology causal activity model

Activities:
1. L-alanine:2-oxoglutarate transaminase activity, enabled by ALT1 [automatically integrated combinatorial, mutant phenotype: GO_REF:0000123, PMID 19396236]
   2-oxoglutarate(2-) + L-alanine zwitterion => pyruvate + L-glutamate(1-) [GO_REF:0000123]
   occurs in: mitochondrion [PMID 11502169]
   part of: L-alanine catabolic process [GO_REF:0000123]

Gene products: ALT1